EC 1.13.11.5, homogentisate 1,2-dioxygenase (SABIO-RK enzyme)
Other names: homogentisate:oxygen 1,2-oxidoreductase (decyclizing); homogentisicase; homogentisate oxygenase; homogentisate dioxygenase; homogentisate oxidase; homogentisic acid oxidase; homogentisic acid oxygenase; homogentisic oxygenase
Class: Oxidoreductases > Acting on single donors with incorporation of molecular oxygen > With incorporation of two atoms of oxygen

Reactions measured:
- O2 + Homogentisate <-> 4-Maleylacetoacetate